H2BC14
Type: protein
Organism: Homo sapiens
Identifier: Q99879
Protein name: Histone H2B type 1-M

Curated causal relations that act on it:
- SLBP (Histone RNA hairpin-binding protein) increases the expression of H2BC14 by translation regulation.
  Evidence (PMID 19155325; Homo sapiens, U2-OS cell): Synthesis of mature histone mRNA requires only a single processing reaction: an endonucleolytic cleavage between a conserved stem-loop and a purine-rich downstream element to form the 3' end. The stem-loop binding protein (SLBP) is required for processing, and following processing, histone mRNA is transported to the cytoplasm, where SLBP participates in translation of the histone mRNA We used radiolabeled probes generated by PCR targeting the open reading frame (ORF) to detect histones H2A, H2B, H3, H4, and H1 and used 7SK snRNA as a loading control (Fig. 2A). The abundance of histone H2A, H2B, H3, and H4 mRNAs is reduced to 37% to 70% of control levels in the SLBP knockdown cells when compared to the C2 control.
- MSL acetyltransferase (complex: MSL1, MSL3, KAT8, MSL2) down-regulates the activity of H2BC14 by monoubiquitination at Lys35 (KKRKRSRkESYSVYV).
  Evidence (PMID 21726816; Homo sapiens): MSL1/2 ubiquitylates histone H2B on K 34. Importantly, only mono-ubiquitylation of H2B by MSL1/2 was detected in cells (data not shown), suggesting that MSL1/2, like RNF20/RNF40, was mainly a mono-ubiquitylase under physiological conditions.the MOF-MSL complex functions to promote both H4 K16ac and H2B K34ub. H2B K34ub, in turn, promotes H2B K120ub, H3 K4me3 and K79me2 to facilitate transcription elongation.